decamethrin
Anopheles stephensi, Comparative Toxicogenomics Database, MeSH C017180

Interactions in context:
- ND3 protein results in increased susceptibility to decamethrin (PMID 25742511)
